Organism: Homo sapiens

Regulation collected from pathway and interaction resources:
CEBPA (CCAAT/enhancer-binding protein alpha) induces transcription of [this gene product] [DoRothEA-A, ExTRI, HTRI, HTRIdb, NTNU.Curated, TRRUST, DoRothEA confidence A; PMID 10706719]
E2F4 (Transcription factor E2F4) regulates transcription of [this gene product] [HTRIdb; PMID 17531812]
Transcription factors without a cited paper, each represses transcription of [this gene product]: HDAC1+NCOR1+SIN3A, HDAC2+NCOR1+SIN3A [KEGG-MEDICUS]
Binding partners, no direction known: DEFA1B [HINT, HPRD; PMID 2006422, 2997278, 4056036]

Intercellular roles and location: ecm, extracellular, intracellular, secreted

Target: DEFA3
Identifier: P59666
Protein name: Neutrophil defensin 3